Ortholog: phosphoglycolate phosphatase
KEGG ortholog K19269
Symbol: PGP, PGLP
EC: 3.1.3.18, 3.1.3.48

Reactions catalysed:
* 2-Phosphoglycolate + H2O <=> Glycolate + Orthophosphate (R01334)

Pathways:
* Glyoxylate and dicarboxylate metabolism (map00630)
* Metabolic pathways (map01100)
* Biosynthesis of secondary metabolites (map01110)
* Carbon metabolism (map01200)

Modules:
* Photorespiration (M00532)

Functional classification:
* KEGG Orthology (KO) > Brite Hierarchies > Protein families: metabolism > Protein phosphatases and associated proteins
* Enzymes > 3. Hydrolases > 3.1  Acting on ester bonds > 3.1.3  Phosphoric-monoester hydrolases > 3.1.3.18  phosphoglycolate phosphatase
* Enzymes > 3. Hydrolases > 3.1  Acting on ester bonds > 3.1.3  Phosphoric-monoester hydrolases > 3.1.3.48  protein-tyrosine-phosphatase
* Protein phosphatases and associated proteins > HAD phosphatases > Other HAD phosphatases

Genes in model organisms:
* Homo sapiens (human): PGP
* Mus musculus (house mouse): Pgp
* Drosophila melanogaster (fruit fly): CG11291, CG32487, CG32488, CG5567, CG5577
* Caenorhabditis elegans (nematode): C45E5.1, pgph-3, pgph-2, pgph-1
* Arabidopsis thaliana (thale cress): PGLP1, AT5G36790, PGLP2
* Rattus norvegicus (rat): Pgp
* Danio rerio (zebrafish): pgp
* Oryza sativa japonica (Japanese rice): 4336245, 4346547, 9271010

Cross-references:
* GO: 0008967 0004725

References:
* Schwarte S and Bauwe H. Identification of the photorespiratory 2-phosphoglycolate phosphatase, PGLP1, in Arabidopsis. Plant Physiol 144:1580-6 (2007) doi:10.1104/pp.107.099192
